SynGO synapse annotation of Appl1
GO-CAM causal activity model. Organism: Rattus norvegicus.
Rationale: Fig1A: Immunocytochemistry shows that immunoreaction product of endogenous APPL1 colocalises with postsynaptic marker PSD95 (marked by white arrows). Almost 90% of the PSD95 clusters colocalize with APPL1 in excitatory hippocampal neurons. "Postsynapse" was chosen as the SynGO term, instead of a more specific term due to the lack of relevant evidence.. Experimental description: Low density hippocampal neuronal cultures were prepared and maintained as previously described (Goslin et al., 1998).

Annotated activities:
1. activity of Appl1 [PMID 21236345]
   occurs in: postsynapse (part of hippocampal formation) [PMID 21236345]

Gene products: Appl1